Organism: Homo sapiens
Category: Drug Action

## Summary
Human thrombin is a platelet-activating factor also known under the brand names Artiss, Evarrest, Evicel, Evithrom, Tachosil, Tisseel and Vistaseal. Human thrombin is purified human thrombin, a highly specific serine protease that acts on fibrinogen to fibrin, leading to the formation of a blood clot. It also acts on coagulation factor XIII to activate it and establish cross-linking of fibrin producing a clot. It is used as a topical application to a surgical site to minimize bleeding. Human thrombin is metabolized the same way as endogenous thrombin, inactivated by plasma inhibitors.

## Proteins
Coagulation factor VII (F7, P08709); Tissue factor (F3, P13726); Coagulation factor IX (F9, P00740); Prothrombin (F2, P00734); Coagulation factor VIII (F8, P00451); Coagulation factor V (F5, P12259); Coagulation factor X (F10, P00742); Plasminogen (PLG, P00747)

## Compounds and other labels in the diagram
Calcium

## References
PMID 17635715, PMID 24625330, PMID 33425351, PMID 6688357, PMID 2990550, PMID 14702039, PMID 2318848, PMID 3030813, PMID 14574404, PMID 6959130, PMID 6687940, PMID 6329734

Pathway: Human Thrombin Action Pathway (SMP0126872)